A KEGG ortholog group

[Functional classification]
- KEGG Orthology (KO) > Brite Hierarchies > Protein families: signaling and cellular processes > Cilium and associated proteins
- Cilium and associated proteins > Motile cilia and associated proteins > Sperm associated proteins

Name of this ortholog: Golgin subfamily A member 6
KEGG ortholog K28980
Symbol: GOLGA6

[Genes in model organisms]
- Homo sapiens (human): GOLGA6A, GOLGA6B, GOLGA6C, GOLGA6D

[References]
- Gilles F et al. Cloning and characterization of a Golgin-related gene from the large-scale polymorphism linked to the PML gene. Genomics 70:364-74 (2000) PMID:11161787
